Lai2014 - Hemiconcerted MWC model of intact calmodulin with two targets (BioModels BIOMD0000000574) (part 5 of 6)

Organism: Mammalia
Publication: PMID 25611683
Annotated as: GO:0004683

Lai2014 - Hemiconcerted MWC model of intact calmodulin with two targets
This model is described in the article:
Modulation of calmodulin lobes by different targets: an allosteric model with hemiconcerted conformational transitions.
Lai M, Brun D, Edelstein SJ, Le Novère N.
PLoS Comput. Biol. 2015 Jan; 11(1): e1004063
Abstract:
Calmodulin is a calcium-binding protein ubiquitous in eukaryotic cells, involved in numerous calcium-regulated biological phenomena, such as synaptic plasticity, muscle contraction, cell cycle, and circadian rhythms. It exibits a characteristic dumbell shape, with two globular domains (N- and C-terminal lobe) joined by a linker region. Each lobe can take alternative conformations, affected by the binding of calcium and target proteins. Calmodulin displays considerable functional flexibility due to its capability to bind different targets, often in a tissue-specific fashion. In various specific physiological environments (e.g. skeletal muscle, neuron dendritic spines) several targets compete for the same calmodulin pool, regulating its availability and affinity for calcium. In this work, we sought to understand the general principles underlying calmodulin modulation by different target proteins, and to account for simultaneous effects of multiple competing targets, thus enabling a more realistic simulation of calmodulin-dependent pathways. We built a mechanistic allosteric model of calmodulin, based on an hemiconcerted framework: each calmodulin lobe can exist in two conformations in thermodynamic equilibrium, with different affinities for calcium and different affinities for each target. Each lobe was allowed to switch conformation on its own. The model was parameterised and validated against experimental data from the literature. In spite of its simplicity, a two-state allosteric model was able to satisfactorily represent several sets of experiments, in particular the binding of calcium on intact and truncated calmodulin and the effect of different skMLCK peptides on calmodulin's saturation curve. The model can also be readily extended to include multiple targets. We show that some targets stabilise the low calcium affinity T state while others stabilise the high affinity R state. Most of the effects produced by calmodulin targets can be explained as modulation of a pre-existing dynamic equilibrium between different conformations of calmodulin's lobes, in agreement with linkage theory and MWC-type models.

467. ca binding to cam_TT_AD_0 on site B: ca + cam_TT_AD_0 <=> cam_TT_ABD_0
   modifiers: ca, cam_TT_AD_0, cam_TT_ABD_0
   rate = cytosol * (kon_BT * ca * cam_TT_AD_0 - koff_BT * cam_TT_ABD_0)
468. ca binding to cam_TT_AB_0 on site D: ca + cam_TT_AB_0 <=> cam_TT_ABD_0
   modifiers: ca, cam_TT_AB_0, cam_TT_ABD_0
   rate = cytosol * (kon_DT * ca * cam_TT_AB_0 - koff_DT * cam_TT_ABD_0)
469. rbp binding to cam_TT_ABD_0: rbp + cam_TT_ABD_0 <=> cam_TT_ABD_rbp
   modifiers: rbp, cam_TT_ABD_0, cam_TT_ABD_rbp
   rate = cytosol * (kon_rbp * rbp * cam_TT_ABD_0 - koff_rbp_TT * cam_TT_ABD_rbp)
470. ca binding to cam_TT_BD_rbp on site A: ca + cam_TT_BD_rbp <=> cam_TT_ABD_rbp
   modifiers: ca, cam_TT_BD_rbp, cam_TT_ABD_rbp
   rate = cytosol * (kon_AT * ca * cam_TT_BD_rbp - koff_AT * cam_TT_ABD_rbp)
471. ca binding to cam_TT_AD_rbp on site B: ca + cam_TT_AD_rbp <=> cam_TT_ABD_rbp
   modifiers: ca, cam_TT_AD_rbp, cam_TT_ABD_rbp
   rate = cytosol * (kon_BT * ca * cam_TT_AD_rbp - koff_BT * cam_TT_ABD_rbp)
472. ca binding to cam_TT_AB_rbp on site D: ca + cam_TT_AB_rbp <=> cam_TT_ABD_rbp
   modifiers: ca, cam_TT_AB_rbp, cam_TT_ABD_rbp
   rate = cytosol * (kon_DT * ca * cam_TT_AB_rbp - koff_DT * cam_TT_ABD_rbp)
473. tbp binding to cam_TT_ABD_0: tbp + cam_TT_ABD_0 <=> cam_TT_ABD_tbp
   modifiers: tbp, cam_TT_ABD_0, cam_TT_ABD_tbp
   rate = cytosol * (kon_tbp * tbp * cam_TT_ABD_0 - koff_tbp_TT * cam_TT_ABD_tbp)
474. ca binding to cam_TT_BD_tbp on site A: ca + cam_TT_BD_tbp <=> cam_TT_ABD_tbp
   modifiers: ca, cam_TT_BD_tbp, cam_TT_ABD_tbp
   rate = cytosol * (kon_AT * ca * cam_TT_BD_tbp - koff_AT * cam_TT_ABD_tbp)
475. ca binding to cam_TT_AD_tbp on site B: ca + cam_TT_AD_tbp <=> cam_TT_ABD_tbp
   modifiers: ca, cam_TT_AD_tbp, cam_TT_ABD_tbp
   rate = cytosol * (kon_BT * ca * cam_TT_AD_tbp - koff_BT * cam_TT_ABD_tbp)
476. ca binding to cam_TT_AB_tbp on site D: ca + cam_TT_AB_tbp <=> cam_TT_ABD_tbp
   modifiers: ca, cam_TT_AB_tbp, cam_TT_ABD_tbp
   rate = cytosol * (kon_DT * ca * cam_TT_AB_tbp - koff_DT * cam_TT_ABD_tbp)
477. ca binding to cam_TT_CD_0 on site A: ca + cam_TT_CD_0 <=> cam_TT_ACD_0
   modifiers: ca, cam_TT_CD_0, cam_TT_ACD_0
   rate = cytosol * (kon_AT * ca * cam_TT_CD_0 - koff_AT * cam_TT_ACD_0)
478. ca binding to cam_TT_AD_0 on site C: ca + cam_TT_AD_0 <=> cam_TT_ACD_0
   modifiers: ca, cam_TT_AD_0, cam_TT_ACD_0
   rate = cytosol * (kon_CT * ca * cam_TT_AD_0 - koff_CT * cam_TT_ACD_0)
479. ca binding to cam_TT_AC_0 on site D: ca + cam_TT_AC_0 <=> cam_TT_ACD_0
   modifiers: ca, cam_TT_AC_0, cam_TT_ACD_0
   rate = cytosol * (kon_DT * ca * cam_TT_AC_0 - koff_DT * cam_TT_ACD_0)
480. rbp binding to cam_TT_ACD_0: rbp + cam_TT_ACD_0 <=> cam_TT_ACD_rbp
   modifiers: rbp, cam_TT_ACD_0, cam_TT_ACD_rbp
   rate = cytosol * (kon_rbp * rbp * cam_TT_ACD_0 - koff_rbp_TT * cam_TT_ACD_rbp)
481. ca binding to cam_TT_CD_rbp on site A: ca + cam_TT_CD_rbp <=> cam_TT_ACD_rbp
   modifiers: ca, cam_TT_CD_rbp, cam_TT_ACD_rbp
   rate = cytosol * (kon_AT * ca * cam_TT_CD_rbp - koff_AT * cam_TT_ACD_rbp)
482. ca binding to cam_TT_AD_rbp on site C: ca + cam_TT_AD_rbp <=> cam_TT_ACD_rbp
   modifiers: ca, cam_TT_AD_rbp, cam_TT_ACD_rbp
   rate = cytosol * (kon_CT * ca * cam_TT_AD_rbp - koff_CT * cam_TT_ACD_rbp)
483. ca binding to cam_TT_AC_rbp on site D: ca + cam_TT_AC_rbp <=> cam_TT_ACD_rbp
   modifiers: ca, cam_TT_AC_rbp, cam_TT_ACD_rbp
   rate = cytosol * (kon_DT * ca * cam_TT_AC_rbp - koff_DT * cam_TT_ACD_rbp)
484. tbp binding to cam_TT_ACD_0: tbp + cam_TT_ACD_0 <=> cam_TT_ACD_tbp
   modifiers: tbp, cam_TT_ACD_0, cam_TT_ACD_tbp
   rate = cytosol * (kon_tbp * tbp * cam_TT_ACD_0 - koff_tbp_TT * cam_TT_ACD_tbp)
485. ca binding to cam_TT_CD_tbp on site A: ca + cam_TT_CD_tbp <=> cam_TT_ACD_tbp
   modifiers: ca, cam_TT_CD_tbp, cam_TT_ACD_tbp
   rate = cytosol * (kon_AT * ca * cam_TT_CD_tbp - koff_AT * cam_TT_ACD_tbp)
486. ca binding to cam_TT_AD_tbp on site C: ca + cam_TT_AD_tbp <=> cam_TT_ACD_tbp
   modifiers: ca, cam_TT_AD_tbp, cam_TT_ACD_tbp
   rate = cytosol * (kon_CT * ca * cam_TT_AD_tbp - koff_CT * cam_TT_ACD_tbp)
487. ca binding to cam_TT_AC_tbp on site D: ca + cam_TT_AC_tbp <=> cam_TT_ACD_tbp
   modifiers: ca, cam_TT_AC_tbp, cam_TT_ACD_tbp
   rate = cytosol * (kon_DT * ca * cam_TT_AC_tbp - koff_DT * cam_TT_ACD_tbp)
488. ca binding to cam_TT_CD_0 on site B: ca + cam_TT_CD_0 <=> cam_TT_BCD_0
   modifiers: ca, cam_TT_CD_0, cam_TT_BCD_0
   rate = cytosol * (kon_BT * ca * cam_TT_CD_0 - koff_BT * cam_TT_BCD_0)
489. ca binding to cam_TT_BD_0 on site C: ca + cam_TT_BD_0 <=> cam_TT_BCD_0
   modifiers: ca, cam_TT_BD_0, cam_TT_BCD_0
   rate = cytosol * (kon_CT * ca * cam_TT_BD_0 - koff_CT * cam_TT_BCD_0)
490. ca binding to cam_TT_BC_0 on site D: ca + cam_TT_BC_0 <=> cam_TT_BCD_0
   modifiers: ca, cam_TT_BC_0, cam_TT_BCD_0
   rate = cytosol * (kon_DT * ca * cam_TT_BC_0 - koff_DT * cam_TT_BCD_0)
491. rbp binding to cam_TT_BCD_0: rbp + cam_TT_BCD_0 <=> cam_TT_BCD_rbp
   modifiers: rbp, cam_TT_BCD_0, cam_TT_BCD_rbp
   rate = cytosol * (kon_rbp * rbp * cam_TT_BCD_0 - koff_rbp_TT * cam_TT_BCD_rbp)
492. ca binding to cam_TT_CD_rbp on site B: ca + cam_TT_CD_rbp <=> cam_TT_BCD_rbp
   modifiers: ca, cam_TT_CD_rbp, cam_TT_BCD_rbp
   rate = cytosol * (kon_BT * ca * cam_TT_CD_rbp - koff_BT * cam_TT_BCD_rbp)
493. ca binding to cam_TT_BD_rbp on site C: ca + cam_TT_BD_rbp <=> cam_TT_BCD_rbp
   modifiers: ca, cam_TT_BD_rbp, cam_TT_BCD_rbp
   rate = cytosol * (kon_CT * ca * cam_TT_BD_rbp - koff_CT * cam_TT_BCD_rbp)
494. ca binding to cam_TT_BC_rbp on site D: ca + cam_TT_BC_rbp <=> cam_TT_BCD_rbp
   modifiers: ca, cam_TT_BC_rbp, cam_TT_BCD_rbp
   rate = cytosol * (kon_DT * ca * cam_TT_BC_rbp - koff_DT * cam_TT_BCD_rbp)
495. tbp binding to cam_TT_BCD_0: tbp + cam_TT_BCD_0 <=> cam_TT_BCD_tbp
   modifiers: tbp, cam_TT_BCD_0, cam_TT_BCD_tbp
   rate = cytosol * (kon_tbp * tbp * cam_TT_BCD_0 - koff_tbp_TT * cam_TT_BCD_tbp)
496. ca binding to cam_TT_CD_tbp on site B: ca + cam_TT_CD_tbp <=> cam_TT_BCD_tbp
   modifiers: ca, cam_TT_CD_tbp, cam_TT_BCD_tbp
   rate = cytosol * (kon_BT * ca * cam_TT_CD_tbp - koff_BT * cam_TT_BCD_tbp)
497. ca binding to cam_TT_BD_tbp on site C: ca + cam_TT_BD_tbp <=> cam_TT_BCD_tbp
   modifiers: ca, cam_TT_BD_tbp, cam_TT_BCD_tbp
   rate = cytosol * (kon_CT * ca * cam_TT_BD_tbp - koff_CT * cam_TT_BCD_tbp)
498. ca binding to cam_TT_BC_tbp on site D: ca + cam_TT_BC_tbp <=> cam_TT_BCD_tbp
   modifiers: ca, cam_TT_BC_tbp, cam_TT_BCD_tbp
   rate = cytosol * (kon_DT * ca * cam_TT_BC_tbp - koff_DT * cam_TT_BCD_tbp)
499. ca binding to cam_TT_BCD_0 on site A: ca + cam_TT_BCD_0 <=> cam_TT_ABCD_0
   modifiers: ca, cam_TT_BCD_0, cam_TT_ABCD_0
   rate = cytosol * (kon_AT * ca * cam_TT_BCD_0 - koff_AT * cam_TT_ABCD_0)
500. ca binding to cam_TT_ACD_0 on site B: ca + cam_TT_ACD_0 <=> cam_TT_ABCD_0
   modifiers: ca, cam_TT_ACD_0, cam_TT_ABCD_0
   rate = cytosol * (kon_BT * ca * cam_TT_ACD_0 - koff_BT * cam_TT_ABCD_0)
501. ca binding to cam_TT_ABD_0 on site C: ca + cam_TT_ABD_0 <=> cam_TT_ABCD_0
   modifiers: ca, cam_TT_ABD_0, cam_TT_ABCD_0
   rate = cytosol * (kon_CT * ca * cam_TT_ABD_0 - koff_CT * cam_TT_ABCD_0)
502. ca binding to cam_TT_ABC_0 on site D: ca + cam_TT_ABC_0 <=> cam_TT_ABCD_0
   modifiers: ca, cam_TT_ABC_0, cam_TT_ABCD_0
   rate = cytosol * (kon_DT * ca * cam_TT_ABC_0 - koff_DT * cam_TT_ABCD_0)
503. rbp binding to cam_TT_ABCD_0: rbp + cam_TT_ABCD_0 <=> cam_TT_ABCD_rbp
   modifiers: rbp, cam_TT_ABCD_0, cam_TT_ABCD_rbp
   rate = cytosol * (kon_rbp * rbp * cam_TT_ABCD_0 - koff_rbp_TT * cam_TT_ABCD_rbp)
504. ca binding to cam_TT_BCD_rbp on site A: ca + cam_TT_BCD_rbp <=> cam_TT_ABCD_rbp
   modifiers: ca, cam_TT_BCD_rbp, cam_TT_ABCD_rbp
   rate = cytosol * (kon_AT * ca * cam_TT_BCD_rbp - koff_AT * cam_TT_ABCD_rbp)
505. ca binding to cam_TT_ACD_rbp on site B: ca + cam_TT_ACD_rbp <=> cam_TT_ABCD_rbp
   modifiers: ca, cam_TT_ACD_rbp, cam_TT_ABCD_rbp
   rate = cytosol * (kon_BT * ca * cam_TT_ACD_rbp - koff_BT * cam_TT_ABCD_rbp)
506. ca binding to cam_TT_ABD_rbp on site C: ca + cam_TT_ABD_rbp <=> cam_TT_ABCD_rbp
   modifiers: ca, cam_TT_ABD_rbp, cam_TT_ABCD_rbp
   rate = cytosol * (kon_CT * ca * cam_TT_ABD_rbp - koff_CT * cam_TT_ABCD_rbp)
507. ca binding to cam_TT_ABC_rbp on site D: ca + cam_TT_ABC_rbp <=> cam_TT_ABCD_rbp
   modifiers: ca, cam_TT_ABC_rbp, cam_TT_ABCD_rbp
   rate = cytosol * (kon_DT * ca * cam_TT_ABC_rbp - koff_DT * cam_TT_ABCD_rbp)
508. tbp binding to cam_TT_ABCD_0: tbp + cam_TT_ABCD_0 <=> cam_TT_ABCD_tbp
   modifiers: tbp, cam_TT_ABCD_0, cam_TT_ABCD_tbp
   rate = cytosol * (kon_tbp * tbp * cam_TT_ABCD_0 - koff_tbp_TT * cam_TT_ABCD_tbp)
509. ca binding to cam_TT_BCD_tbp on site A: ca + cam_TT_BCD_tbp <=> cam_TT_ABCD_tbp
   modifiers: ca, cam_TT_BCD_tbp, cam_TT_ABCD_tbp
   rate = cytosol * (kon_AT * ca * cam_TT_BCD_tbp - koff_AT * cam_TT_ABCD_tbp)
510. ca binding to cam_TT_ACD_tbp on site B: ca + cam_TT_ACD_tbp <=> cam_TT_ABCD_tbp
   modifiers: ca, cam_TT_ACD_tbp, cam_TT_ABCD_tbp
   rate = cytosol * (kon_BT * ca * cam_TT_ACD_tbp - koff_BT * cam_TT_ABCD_tbp)
511. ca binding to cam_TT_ABD_tbp on site C: ca + cam_TT_ABD_tbp <=> cam_TT_ABCD_tbp
   modifiers: ca, cam_TT_ABD_tbp, cam_TT_ABCD_tbp
   rate = cytosol * (kon_CT * ca * cam_TT_ABD_tbp - koff_CT * cam_TT_ABCD_tbp)
512. ca binding to cam_TT_ABC_tbp on site D: ca + cam_TT_ABC_tbp <=> cam_TT_ABCD_tbp
   modifiers: ca, cam_TT_ABC_tbp, cam_TT_ABCD_tbp
   rate = cytosol * (kon_DT * ca * cam_TT_ABC_tbp - koff_DT * cam_TT_ABCD_tbp)
513. Transition from cam_RT_0_0 to cam_RR_0_0: cam_RT_0_0 <=> cam_RR_0_0
   modifiers: cam_RT_0_0, cam_RR_0_0
   rate = cytosol * (k_T2R_C * cam_RT_0_0 - k_R2T_C * cam_RR_0_0)
514. Transition from cam_RT_A_0 to cam_RR_A_0: cam_RT_A_0 <=> cam_RR_A_0
   modifiers: cam_RT_A_0, cam_RR_A_0
   rate = cytosol * (k_T2R_C * cam_RT_A_0 - k_R2T_C * cam_RR_A_0)
515. Transition from cam_RT_B_0 to cam_RR_B_0: cam_RT_B_0 <=> cam_RR_B_0
   modifiers: cam_RT_B_0, cam_RR_B_0
   rate = cytosol * (k_T2R_C * cam_RT_B_0 - k_R2T_C * cam_RR_B_0)
516. Transition from cam_RT_C_0 to cam_RR_C_0: cam_RT_C_0 <=> cam_RR_C_0
   modifiers: cam_RT_C_0, cam_RR_C_0
   rate = cytosol * (k_T2R_C1 * cam_RT_C_0 - k_R2T_C1 * cam_RR_C_0)
517. Transition from cam_RT_D_0 to cam_RR_D_0: cam_RT_D_0 <=> cam_RR_D_0
   modifiers: cam_RT_D_0, cam_RR_D_0
   rate = cytosol * (k_T2R_C1 * cam_RT_D_0 - k_R2T_C1 * cam_RR_D_0)
518. Transition from cam_RT_AB_0 to cam_RR_AB_0: cam_RT_AB_0 <=> cam_RR_AB_0
   modifiers: cam_RT_AB_0, cam_RR_AB_0
   rate = cytosol * (k_T2R_C * cam_RT_AB_0 - k_R2T_C * cam_RR_AB_0)
519. Transition from cam_RT_AC_0 to cam_RR_AC_0: cam_RT_AC_0 <=> cam_RR_AC_0
   modifiers: cam_RT_AC_0, cam_RR_AC_0
   rate = cytosol * (k_T2R_C1 * cam_RT_AC_0 - k_R2T_C1 * cam_RR_AC_0)
520. Transition from cam_RT_AD_0 to cam_RR_AD_0: cam_RT_AD_0 <=> cam_RR_AD_0
   modifiers: cam_RT_AD_0, cam_RR_AD_0
   rate = cytosol * (k_T2R_C1 * cam_RT_AD_0 - k_R2T_C1 * cam_RR_AD_0)
521. Transition from cam_RT_BC_0 to cam_RR_BC_0: cam_RT_BC_0 <=> cam_RR_BC_0
   modifiers: cam_RT_BC_0, cam_RR_BC_0
   rate = cytosol * (k_T2R_C1 * cam_RT_BC_0 - k_R2T_C1 * cam_RR_BC_0)
522. Transition from cam_RT_BD_0 to cam_RR_BD_0: cam_RT_BD_0 <=> cam_RR_BD_0
   modifiers: cam_RT_BD_0, cam_RR_BD_0
   rate = cytosol * (k_T2R_C1 * cam_RT_BD_0 - k_R2T_C1 * cam_RR_BD_0)
523. Transition from cam_RT_CD_0 to cam_RR_CD_0: cam_RT_CD_0 <=> cam_RR_CD_0
   modifiers: cam_RT_CD_0, cam_RR_CD_0
   rate = cytosol * (k_T2R_C2 * cam_RT_CD_0 - k_R2T_C2 * cam_RR_CD_0)
524. Transition from cam_RT_ABC_0 to cam_RR_ABC_0: cam_RT_ABC_0 <=> cam_RR_ABC_0
   modifiers: cam_RT_ABC_0, cam_RR_ABC_0
   rate = cytosol * (k_T2R_C1 * cam_RT_ABC_0 - k_R2T_C1 * cam_RR_ABC_0)
525. Transition from cam_RT_ABD_0 to cam_RR_ABD_0: cam_RT_ABD_0 <=> cam_RR_ABD_0
   modifiers: cam_RT_ABD_0, cam_RR_ABD_0
   rate = cytosol * (k_T2R_C1 * cam_RT_ABD_0 - k_R2T_C1 * cam_RR_ABD_0)
526. Transition from cam_RT_ACD_0 to cam_RR_ACD_0: cam_RT_ACD_0 <=> cam_RR_ACD_0
   modifiers: cam_RT_ACD_0, cam_RR_ACD_0
   rate = cytosol * (k_T2R_C2 * cam_RT_ACD_0 - k_R2T_C2 * cam_RR_ACD_0)
527. Transition from cam_RT_BCD_0 to cam_RR_BCD_0: cam_RT_BCD_0 <=> cam_RR_BCD_0
   modifiers: cam_RT_BCD_0, cam_RR_BCD_0
   rate = cytosol * (k_T2R_C2 * cam_RT_BCD_0 - k_R2T_C2 * cam_RR_BCD_0)
528. Transition from cam_RT_ABCD_0 to cam_RR_ABCD_0: cam_RT_ABCD_0 <=> cam_RR_ABCD_0
   modifiers: cam_RT_ABCD_0, cam_RR_ABCD_0
   rate = cytosol * (k_T2R_C2 * cam_RT_ABCD_0 - k_R2T_C2 * cam_RR_ABCD_0)
529. Transition from cam_TR_0_0 to cam_RR_0_0: cam_TR_0_0 <=> cam_RR_0_0
   modifiers: cam_TR_0_0, cam_RR_0_0
   rate = cytosol * (k_T2R_N * cam_TR_0_0 - k_R2T_N * cam_RR_0_0)
530. Transition from cam_TR_A_0 to cam_RR_A_0: cam_TR_A_0 <=> cam_RR_A_0
   modifiers: cam_TR_A_0, cam_RR_A_0
   rate = cytosol * (k_T2R_N1 * cam_TR_A_0 - k_R2T_N1 * cam_RR_A_0)
531. Transition from cam_TR_B_0 to cam_RR_B_0: cam_TR_B_0 <=> cam_RR_B_0
   modifiers: cam_TR_B_0, cam_RR_B_0
   rate = cytosol * (k_T2R_N1 * cam_TR_B_0 - k_R2T_N1 * cam_RR_B_0)
532. Transition from cam_TR_C_0 to cam_RR_C_0: cam_TR_C_0 <=> cam_RR_C_0
   modifiers: cam_TR_C_0, cam_RR_C_0
   rate = cytosol * (k_T2R_N * cam_TR_C_0 - k_R2T_N * cam_RR_C_0)
533. Transition from cam_TR_D_0 to cam_RR_D_0: cam_TR_D_0 <=> cam_RR_D_0
   modifiers: cam_TR_D_0, cam_RR_D_0
   rate = cytosol * (k_T2R_N * cam_TR_D_0 - k_R2T_N * cam_RR_D_0)
534. Transition from cam_TR_AB_0 to cam_RR_AB_0: cam_TR_AB_0 <=> cam_RR_AB_0
   modifiers: cam_TR_AB_0, cam_RR_AB_0
   rate = cytosol * (k_T2R_N2 * cam_TR_AB_0 - k_R2T_N2 * cam_RR_AB_0)
535. Transition from cam_TR_AC_0 to cam_RR_AC_0: cam_TR_AC_0 <=> cam_RR_AC_0
   modifiers: cam_TR_AC_0, cam_RR_AC_0
   rate = cytosol * (k_T2R_N1 * cam_TR_AC_0 - k_R2T_N1 * cam_RR_AC_0)
536. Transition from cam_TR_AD_0 to cam_RR_AD_0: cam_TR_AD_0 <=> cam_RR_AD_0
   modifiers: cam_TR_AD_0, cam_RR_AD_0
   rate = cytosol * (k_T2R_N1 * cam_TR_AD_0 - k_R2T_N1 * cam_RR_AD_0)
537. Transition from cam_TR_BC_0 to cam_RR_BC_0: cam_TR_BC_0 <=> cam_RR_BC_0
   modifiers: cam_TR_BC_0, cam_RR_BC_0
   rate = cytosol * (k_T2R_N1 * cam_TR_BC_0 - k_R2T_N1 * cam_RR_BC_0)
538. Transition from cam_TR_BD_0 to cam_RR_BD_0: cam_TR_BD_0 <=> cam_RR_BD_0
   modifiers: cam_TR_BD_0, cam_RR_BD_0
   rate = cytosol * (k_T2R_N1 * cam_TR_BD_0 - k_R2T_N1 * cam_RR_BD_0)
539. Transition from cam_TR_CD_0 to cam_RR_CD_0: cam_TR_CD_0 <=> cam_RR_CD_0
   modifiers: cam_TR_CD_0, cam_RR_CD_0
   rate = cytosol * (k_T2R_N * cam_TR_CD_0 - k_R2T_N * cam_RR_CD_0)
540. Transition from cam_TR_ABC_0 to cam_RR_ABC_0: cam_TR_ABC_0 <=> cam_RR_ABC_0
   modifiers: cam_TR_ABC_0, cam_RR_ABC_0
   rate = cytosol * (k_T2R_N2 * cam_TR_ABC_0 - k_R2T_N2 * cam_RR_ABC_0)
541. Transition from cam_TR_ABD_0 to cam_RR_ABD_0: cam_TR_ABD_0 <=> cam_RR_ABD_0
   modifiers: cam_TR_ABD_0, cam_RR_ABD_0
   rate = cytosol * (k_T2R_N2 * cam_TR_ABD_0 - k_R2T_N2 * cam_RR_ABD_0)
542. Transition from cam_TR_ACD_0 to cam_RR_ACD_0: cam_TR_ACD_0 <=> cam_RR_ACD_0
   modifiers: cam_TR_ACD_0, cam_RR_ACD_0
   rate = cytosol * (k_T2R_N1 * cam_TR_ACD_0 - k_R2T_N1 * cam_RR_ACD_0)
543. Transition from cam_TR_BCD_0 to cam_RR_BCD_0: cam_TR_BCD_0 <=> cam_RR_BCD_0
   modifiers: cam_TR_BCD_0, cam_RR_BCD_0
   rate = cytosol * (k_T2R_N1 * cam_TR_BCD_0 - k_R2T_N1 * cam_RR_BCD_0)
544. Transition from cam_TR_ABCD_0 to cam_RR_ABCD_0: cam_TR_ABCD_0 <=> cam_RR_ABCD_0
   modifiers: cam_TR_ABCD_0, cam_RR_ABCD_0
   rate = cytosol * (k_T2R_N2 * cam_TR_ABCD_0 - k_R2T_N2 * cam_RR_ABCD_0)
545. Transition from cam_TT_0_0 to cam_RT_0_0: cam_TT_0_0 <=> cam_RT_0_0
   modifiers: cam_TT_0_0, cam_RT_0_0
   rate = cytosol * (k_T2R_N * cam_TT_0_0 - k_R2T_N * cam_RT_0_0)
546. Transition from cam_TT_0_0 to cam_TR_0_0: cam_TT_0_0 <=> cam_TR_0_0
   modifiers: cam_TT_0_0, cam_TR_0_0
   rate = cytosol * (k_T2R_C * cam_TT_0_0 - k_R2T_C * cam_TR_0_0)
547. Transition from cam_TT_A_0 to cam_RT_A_0: cam_TT_A_0 <=> cam_RT_A_0
   modifiers: cam_TT_A_0, cam_RT_A_0
   rate = cytosol * (k_T2R_N1 * cam_TT_A_0 - k_R2T_N1 * cam_RT_A_0)
548. Transition from cam_TT_A_0 to cam_TR_A_0: cam_TT_A_0 <=> cam_TR_A_0
   modifiers: cam_TT_A_0, cam_TR_A_0
   rate = cytosol * (k_T2R_C * cam_TT_A_0 - k_R2T_C * cam_TR_A_0)
549. Transition from cam_TT_B_0 to cam_RT_B_0: cam_TT_B_0 <=> cam_RT_B_0
   modifiers: cam_TT_B_0, cam_RT_B_0
   rate = cytosol * (k_T2R_N1 * cam_TT_B_0 - k_R2T_N1 * cam_RT_B_0)
550. Transition from cam_TT_B_0 to cam_TR_B_0: cam_TT_B_0 <=> cam_TR_B_0
   modifiers: cam_TT_B_0, cam_TR_B_0
   rate = cytosol * (k_T2R_C * cam_TT_B_0 - k_R2T_C * cam_TR_B_0)
551. Transition from cam_TT_C_0 to cam_RT_C_0: cam_TT_C_0 <=> cam_RT_C_0
   modifiers: cam_TT_C_0, cam_RT_C_0
   rate = cytosol * (k_T2R_N * cam_TT_C_0 - k_R2T_N * cam_RT_C_0)
552. Transition from cam_TT_C_0 to cam_TR_C_0: cam_TT_C_0 <=> cam_TR_C_0
   modifiers: cam_TT_C_0, cam_TR_C_0
   rate = cytosol * (k_T2R_C1 * cam_TT_C_0 - k_R2T_C1 * cam_TR_C_0)
553. Transition from cam_TT_D_0 to cam_RT_D_0: cam_TT_D_0 <=> cam_RT_D_0
   modifiers: cam_TT_D_0, cam_RT_D_0
   rate = cytosol * (k_T2R_N * cam_TT_D_0 - k_R2T_N * cam_RT_D_0)
554. Transition from cam_TT_D_0 to cam_TR_D_0: cam_TT_D_0 <=> cam_TR_D_0
   modifiers: cam_TT_D_0, cam_TR_D_0
   rate = cytosol * (k_T2R_C1 * cam_TT_D_0 - k_R2T_C1 * cam_TR_D_0)
555. Transition from cam_TT_AB_0 to cam_RT_AB_0: cam_TT_AB_0 <=> cam_RT_AB_0
   modifiers: cam_TT_AB_0, cam_RT_AB_0
   rate = cytosol * (k_T2R_N2 * cam_TT_AB_0 - k_R2T_N2 * cam_RT_AB_0)
556. Transition from cam_TT_AB_0 to cam_TR_AB_0: cam_TT_AB_0 <=> cam_TR_AB_0
   modifiers: cam_TT_AB_0, cam_TR_AB_0
   rate = cytosol * (k_T2R_C * cam_TT_AB_0 - k_R2T_C * cam_TR_AB_0)
557. Transition from cam_TT_AC_0 to cam_RT_AC_0: cam_TT_AC_0 <=> cam_RT_AC_0
   modifiers: cam_TT_AC_0, cam_RT_AC_0
   rate = cytosol * (k_T2R_N1 * cam_TT_AC_0 - k_R2T_N1 * cam_RT_AC_0)
558. Transition from cam_TT_AC_0 to cam_TR_AC_0: cam_TT_AC_0 <=> cam_TR_AC_0
   modifiers: cam_TT_AC_0, cam_TR_AC_0
   rate = cytosol * (k_T2R_C1 * cam_TT_AC_0 - k_R2T_C1 * cam_TR_AC_0)
559. Transition from cam_TT_AD_0 to cam_RT_AD_0: cam_TT_AD_0 <=> cam_RT_AD_0
   modifiers: cam_TT_AD_0, cam_RT_AD_0
   rate = cytosol * (k_T2R_N1 * cam_TT_AD_0 - k_R2T_N1 * cam_RT_AD_0)
560. Transition from cam_TT_AD_0 to cam_TR_AD_0: cam_TT_AD_0 <=> cam_TR_AD_0
   modifiers: cam_TT_AD_0, cam_TR_AD_0
   rate = cytosol * (k_T2R_C1 * cam_TT_AD_0 - k_R2T_C1 * cam_TR_AD_0)
561. Transition from cam_TT_BC_0 to cam_RT_BC_0: cam_TT_BC_0 <=> cam_RT_BC_0
   modifiers: cam_TT_BC_0, cam_RT_BC_0
   rate = cytosol * (k_T2R_N1 * cam_TT_BC_0 - k_R2T_N1 * cam_RT_BC_0)
562. Transition from cam_TT_BC_0 to cam_TR_BC_0: cam_TT_BC_0 <=> cam_TR_BC_0
   modifiers: cam_TT_BC_0, cam_TR_BC_0
   rate = cytosol * (k_T2R_C1 * cam_TT_BC_0 - k_R2T_C1 * cam_TR_BC_0)
563. Transition from cam_TT_BD_0 to cam_RT_BD_0: cam_TT_BD_0 <=> cam_RT_BD_0
   modifiers: cam_TT_BD_0, cam_RT_BD_0
   rate = cytosol * (k_T2R_N1 * cam_TT_BD_0 - k_R2T_N1 * cam_RT_BD_0)
564. Transition from cam_TT_BD_0 to cam_TR_BD_0: cam_TT_BD_0 <=> cam_TR_BD_0
   modifiers: cam_TT_BD_0, cam_TR_BD_0
   rate = cytosol * (k_T2R_C1 * cam_TT_BD_0 - k_R2T_C1 * cam_TR_BD_0)
565. Transition from cam_TT_CD_0 to cam_RT_CD_0: cam_TT_CD_0 <=> cam_RT_CD_0
   modifiers: cam_TT_CD_0, cam_RT_CD_0
   rate = cytosol * (k_T2R_N * cam_TT_CD_0 - k_R2T_N * cam_RT_CD_0)
566. Transition from cam_TT_CD_0 to cam_TR_CD_0: cam_TT_CD_0 <=> cam_TR_CD_0
   modifiers: cam_TT_CD_0, cam_TR_CD_0
   rate = cytosol * (k_T2R_C2 * cam_TT_CD_0 - k_R2T_C2 * cam_TR_CD_0)
567. Transition from cam_TT_ABC_0 to cam_RT_ABC_0: cam_TT_ABC_0 <=> cam_RT_ABC_0
   modifiers: cam_TT_ABC_0, cam_RT_ABC_0
   rate = cytosol * (k_T2R_N2 * cam_TT_ABC_0 - k_R2T_N2 * cam_RT_ABC_0)
568. Transition from cam_TT_ABC_0 to cam_TR_ABC_0: cam_TT_ABC_0 <=> cam_TR_ABC_0
   modifiers: cam_TT_ABC_0, cam_TR_ABC_0
   rate = cytosol * (k_T2R_C1 * cam_TT_ABC_0 - k_R2T_C1 * cam_TR_ABC_0)
569. Transition from cam_TT_ABD_0 to cam_RT_ABD_0: cam_TT_ABD_0 <=> cam_RT_ABD_0
   modifiers: cam_TT_ABD_0, cam_RT_ABD_0
   rate = cytosol * (k_T2R_N2 * cam_TT_ABD_0 - k_R2T_N2 * cam_RT_ABD_0)
570. Transition from cam_TT_ABD_0 to cam_TR_ABD_0: cam_TT_ABD_0 <=> cam_TR_ABD_0
   modifiers: cam_TT_ABD_0, cam_TR_ABD_0
   rate = cytosol * (k_T2R_C1 * cam_TT_ABD_0 - k_R2T_C1 * cam_TR_ABD_0)
571. Transition from cam_TT_ACD_0 to cam_RT_ACD_0: cam_TT_ACD_0 <=> cam_RT_ACD_0
   modifiers: cam_TT_ACD_0, cam_RT_ACD_0
   rate = cytosol * (k_T2R_N1 * cam_TT_ACD_0 - k_R2T_N1 * cam_RT_ACD_0)
572. Transition from cam_TT_ACD_0 to cam_TR_ACD_0: cam_TT_ACD_0 <=> cam_TR_ACD_0
   modifiers: cam_TT_ACD_0, cam_TR_ACD_0
   rate = cytosol * (k_T2R_C2 * cam_TT_ACD_0 - k_R2T_C2 * cam_TR_ACD_0)
573. Transition from cam_TT_BCD_0 to cam_RT_BCD_0: cam_TT_BCD_0 <=> cam_RT_BCD_0
   modifiers: cam_TT_BCD_0, cam_RT_BCD_0
   rate = cytosol * (k_T2R_N1 * cam_TT_BCD_0 - k_R2T_N1 * cam_RT_BCD_0)
574. Transition from cam_TT_BCD_0 to cam_TR_BCD_0: cam_TT_BCD_0 <=> cam_TR_BCD_0
   modifiers: cam_TT_BCD_0, cam_TR_BCD_0
   rate = cytosol * (k_T2R_C2 * cam_TT_BCD_0 - k_R2T_C2 * cam_TR_BCD_0)
575. Transition from cam_TT_ABCD_0 to cam_RT_ABCD_0: cam_TT_ABCD_0 <=> cam_RT_ABCD_0
   modifiers: cam_TT_ABCD_0, cam_RT_ABCD_0
   rate = cytosol * (k_T2R_N2 * cam_TT_ABCD_0 - k_R2T_N2 * cam_RT_ABCD_0)
576. Transition from cam_TT_ABCD_0 to cam_TR_ABCD_0: cam_TT_ABCD_0 <=> cam_TR_ABCD_0
   modifiers: cam_TT_ABCD_0, cam_TR_ABCD_0
   rate = cytosol * (k_T2R_C2 * cam_TT_ABCD_0 - k_R2T_C2 * cam_TR_ABCD_0)

Rules and equations
- kon_DR = kon_CR
- kon_BR = kon_AR
- koff_tbp_RR = Kd_tbp_RR * kon_tbp
- koff_AT = KAT * kon_AT
- koff_tbp_TR = Kd_tbp_TR * kon_tbp
- kon_BT = kon_AT
- koff_tbp_TT = Kd_tbp_TT * kon_tbp
- k_R2T_C1 = k_R2T_C
- k_R2T_C2 = k_R2T_C
- koff_rbp_RT = Kd_rbp_RT * kon_rbp
- kon_DT = kon_CT
- koff_DT = KDT * kon_DT
- koff_rbp_RR = Kd_rbp_RR * kon_rbp
- k_T2R_C = k_R2T_C / lC
- koff_tbp_RT = Kd_tbp_RT * kon_tbp
- koff_CT = KCT * kon_CT
- koff_BT = KBT * kon_BT
- k_T2R_C1 = k_R2T_C1 / (lC * cC)
- k_T2R_C2 = k_R2T_C2 / (lC * cC * cC)
- KAR = KAT * cN
- koff_AR = KAR * kon_AR
- koff_rbp_TR = Kd_rbp_TR * kon_rbp
- k_R2T_N1 = k_R2T_N
- k_T2R_N1 = k_R2T_N1 / (lN * cN)
- KCR = KCT * cC
- koff_CR = KCR * kon_CR
- KBR = KBT * cN
- koff_BR = KBR * kon_BR
- k_T2R_N = k_R2T_N / lN
- k_R2T_N2 = k_R2T_N
- k_T2R_N2 = k_R2T_N2 / (lN * cN * cN)
- KDR = KDT * cC
- koff_DR = KDR * kon_DR
- koff_rbp_TT = Kd_rbp_TT * kon_rbp
- cam_tbp_tot = cam_RR_0_tbp + cam_RR_A_tbp + cam_RR_B_tbp + cam_RR_C_tbp + cam_RR_D_tbp + cam_RR_AB_tbp + cam_RR_AC_tbp + cam_RR_AD_tbp + cam_RR_BC_tbp + cam_RR_BD_tbp + cam_RR_CD_tbp + cam_RR_ABC_tbp + cam_RR_ABD_tbp + cam_RR_ACD_tbp + cam_RR_BCD_tbp + cam_RR_ABCD_tbp + cam_RT_0_tbp + cam_RT_A_tbp + cam_RT_B_tbp + cam_RT_C_tbp + cam_RT_D_tbp + cam_RT_AB_tbp + cam_RT_AC_tbp + cam_RT_AD_tbp + cam_RT_BC_tbp + cam_RT_BD_tbp + cam_RT_CD_tbp + cam_RT_ABC_tbp + cam_RT_ABD_tbp + cam_RT_ACD_tbp + cam_RT_BCD_tbp + cam_RT_ABCD_tbp + cam_TR_0_tbp + cam_TR_A_tbp + cam_TR_B_tbp + cam_TR_C_tbp + cam_TR_D_tbp + cam_TR_AB_tbp + cam_TR_AC_tbp + cam_TR_AD_tbp + cam_TR_BC_tbp + cam_TR_BD_tbp + cam_TR_CD_tbp + cam_TR_ABC_tbp + cam_TR_ABD_tbp + cam_TR_ACD_tbp + cam_TR_BCD_tbp + cam_TR_ABCD_tbp + cam_TT_0_tbp + cam_TT_A_tbp + cam_TT_B_tbp + cam_TT_C_tbp + cam_TT_D_tbp + cam_TT_AB_tbp + cam_TT_AC_tbp + cam_TT_AD_tbp + cam_TT_BC_tbp + cam_TT_BD_tbp + cam_TT_CD_tbp + cam_TT_ABC_tbp + cam_TT_ABD_tbp + cam_TT_ACD_tbp + cam_TT_BCD_tbp + cam_TT_ABCD_tbp
- cam_tot = cam_RR_0_0 + cam_RR_0_rbp + cam_RR_0_tbp + cam_RR_A_0 + cam_RR_A_rbp + cam_RR_A_tbp + cam_RR_B_0 + cam_RR_B_rbp + cam_RR_B_tbp + cam_RR_C_0 + cam_RR_C_rbp + cam_RR_C_tbp + cam_RR_D_0 + cam_RR_D_rbp + cam_RR_D_tbp + cam_RR_AB_0 + cam_RR_AB_rbp + cam_RR_AB_tbp + cam_RR_AC_0 + cam_RR_AC_rbp + cam_RR_AC_tbp + cam_RR_AD_0 + cam_RR_AD_rbp + cam_RR_AD_tbp + cam_RR_BC_0 + cam_RR_BC_rbp + cam_RR_BC_tbp + cam_RR_BD_0 + cam_RR_BD_rbp + cam_RR_BD_tbp + cam_RR_CD_0 + cam_RR_CD_rbp + cam_RR_CD_tbp + cam_RR_ABC_0 + cam_RR_ABC_rbp + cam_RR_ABC_tbp + cam_RR_ABD_0 + cam_RR_ABD_rbp + cam_RR_ABD_tbp + cam_RR_ACD_0 + cam_RR_ACD_rbp + cam_RR_ACD_tbp + cam_RR_BCD_0 + cam_RR_BCD_rbp + cam_RR_BCD_tbp + cam_RR_ABCD_0 + cam_RR_ABCD_rbp + cam_RR_ABCD_tbp + cam_RT_0_0 + cam_RT_0_rbp + cam_RT_0_tbp + cam_RT_A_0 + cam_RT_A_rbp + cam_RT_A_tbp + cam_RT_B_0 + cam_RT_B_rbp + cam_RT_B_tbp + cam_RT_C_0 + cam_RT_C_rbp + cam_RT_C_tbp + cam_RT_D_0 + cam_RT_D_rbp + cam_RT_D_tbp + cam_RT_AB_0 + cam_RT_AB_rbp + cam_RT_AB_tbp + cam_RT_AC_0 + cam_RT_AC_rbp + cam_RT_AC_tbp + cam_RT_AD_0 + cam_RT_AD_rbp + cam_RT_AD_tbp + cam_RT_BC_0 + cam_RT_BC_rbp + cam_RT_BC_tbp + cam_RT_BD_0 + cam_RT_BD_rbp + cam_RT_BD_tbp + cam_RT_CD_0 + cam_RT_CD_rbp + cam_RT_CD_tbp + cam_RT_ABC_0 + cam_RT_ABC_rbp + cam_RT_ABC_tbp + cam_RT_ABD_0 + cam_RT_ABD_rbp + cam_RT_ABD_tbp + cam_RT_ACD_0 + cam_RT_ACD_rbp + cam_RT_ACD_tbp + cam_RT_BCD_0 + cam_RT_BCD_rbp + cam_RT_BCD_tbp + cam_RT_ABCD_0 + cam_RT_ABCD_rbp + cam_RT_ABCD_tbp + cam_TR_0_0 + cam_TR_0_rbp + cam_TR_0_tbp + cam_TR_A_0 + cam_TR_A_rbp + cam_TR_A_tbp + cam_TR_B_0 + cam_TR_B_rbp + cam_TR_B_tbp + cam_TR_C_0 + cam_TR_C_rbp + cam_TR_C_tbp + cam_TR_D_0 + cam_TR_D_rbp + cam_TR_D_tbp + cam_TR_AB_0 + cam_TR_AB_rbp + cam_TR_AB_tbp + cam_TR_AC_0 + cam_TR_AC_rbp + cam_TR_AC_tbp + cam_TR_AD_0 + cam_TR_AD_rbp + cam_TR_AD_tbp + cam_TR_BC_0 + cam_TR_BC_rbp + cam_TR_BC_tbp + cam_TR_BD_0 + cam_TR_BD_rbp + cam_TR_BD_tbp + cam_TR_CD_0 + cam_TR_CD_rbp + cam_TR_CD_tbp + cam_TR_ABC_0 + cam_TR_ABC_rbp + cam_TR_ABC_tbp + cam_TR_ABD_0 + cam_TR_ABD_rbp + cam_TR_ABD_tbp + cam_TR_ACD_0 + cam_TR_ACD_rbp + cam_TR_ACD_tbp + cam_TR_BCD_0 + cam_TR_BCD_rbp + cam_TR_BCD_tbp + cam_TR_ABCD_0 + cam_TR_ABCD_rbp + cam_TR_ABCD_tbp + cam_TT_0_0 + cam_TT_0_rbp + cam_TT_0_tbp + cam_TT_A_0 + cam_TT_A_rbp + cam_TT_A_tbp + cam_TT_B_0 + cam_TT_B_rbp + cam_TT_B_tbp + cam_TT_C_0 + cam_TT_C_rbp + cam_TT_C_tbp + cam_TT_D_0 + cam_TT_D_rbp + cam_TT_D_tbp + cam_TT_AB_0 + cam_TT_AB_rbp + cam_TT_AB_tbp + cam_TT_AC_0 + cam_TT_AC_rbp + cam_TT_AC_tbp + cam_TT_AD_0 + cam_TT_AD_rbp + cam_TT_AD_tbp + cam_TT_BC_0 + cam_TT_BC_rbp + cam_TT_BC_tbp + cam_TT_BD_0 + cam_TT_BD_rbp + cam_TT_BD_tbp + cam_TT_CD_0 + cam_TT_CD_rbp + cam_TT_CD_tbp + cam_TT_ABC_0 + cam_TT_ABC_rbp + cam_TT_ABC_tbp + cam_TT_ABD_0 + cam_TT_ABD_rbp + cam_TT_ABD_tbp + cam_TT_ACD_0 + cam_TT_ACD_rbp + cam_TT_ACD_tbp + cam_TT_BCD_0 + cam_TT_BCD_rbp + cam_TT_BCD_tbp + cam_TT_ABCD_0 + cam_TT_ABCD_rbp + cam_TT_ABCD_tbp